Relations of Homo sapiens MAP2K3 in Comparative Toxicogenomics Database, through Pathway Commons
Pathway Commons computed the links between genes from records about chemicals. Many just mean that two genes share a chemical or a treatment in the cited papers.

MAP2K3 controls expression of GJA1 [PMID 29180066]; IL6 [PMID 18209571].
MAP2K3 has its expression controlled by ESR2 [PMID 19059307]; INS [PMID 28628672]; NAT10 [PMID 35877022]; PIK3CA [PMID 20453058].
MAP2K3 is affected by 17beta-estradiol [PMID 23094148, 31614463]; 2-(2-amino-3-methoxyphenyl)chromen-4-one [PMID 20615082]; 2-palmitoylglycerol [PMID 37199045]; 3-isobutyl-1-methyl-7H-xanthine [PMID 28628672]; 4-hydroxyphenyl retinamide [PMID 16407847]; AM-251 [PMID 16500647]; Aflatoxin B2 alpha [PMID 30157460]; Arsenic Trioxide [PMID 16818652, 29633893]; Copper [PMID 24690739, 30911355]; Glyphosate [PMID 31295307]; L-ascorbic acid [PMID 16407847]; LY294002 [PMID 12710931]; Licochalcone B [PMID 33647349]; N(alpha)-methyl-L-tryptophan [PMID 31054353]; N-acetyl-L-cysteine [PMID 18703135]; N-methyl-4-phenylpyridinium; Nonylphenol [PMID 24039973]; S-(1,2-dichlorovinyl)-L-cysteine [PMID 35811015]; Selenium [PMID 19244175]; Zinc deficiency [PMID 18593933]; aflatoxin B1 [PMID 27153756]; all-trans-retinoic acid [PMID 33167477]; aristolochic acid A [PMID 33212167]; azaspiracid [PMID 28939011]; benzo[a]pyrene [PMID 27901495].
MAP2K3 is affected by benzo[a]pyrene diol epoxide I [PMID 19150397]; bis(2-chloroethyl) sulfide [PMID 15251176]; bisphenol A [PMID 28628672, 29275510]; butanal [PMID 26079696]; cadmium dichloride [PMID 12160620, 18021293, 18703135, 32512071]; camptothecin [PMID 17374387]; carbamazepine [PMID 24752500]; chelator [PMID 30911355]; cisplatin [PMID 27392435]; coumestrol [PMID 19167446]; crocidolite asbestos [PMID 17331233, 18687144]; curcumin [PMID 15713895]; cyclosporin A [PMID 20106945]; daunorubicin [PMID 17374387]; dexamethasone [PMID 15817653, 28628672]; diclofenac [PMID 24752500]; dicrotophos [PMID 28302478]; dinophysistoxin 1 [PMID 28939011]; disulfiram [PMID 24690739]; doxorubicin [PMID 15870702]; etoposide [PMID 17374387]; gemcitabine [PMID 15003513]; genistein [PMID 16705744]; hydralazine [PMID 17183730]; indometacin [PMID 28628672].
MAP2K3 is affected by ivermectin [PMID 32959892]; lipopolysaccharide [PMID 35811015]; malathion [PMID 32069766]; manganese(II) chloride [PMID 27913844]; metformin [PMID 29309887]; methotrexate [PMID 21678067, 24449571]; methylisothiazolinone [PMID 31629900]; obeticholic acid [PMID 27939613]; okadaic acid [PMID 28939011]; paclitaxel [PMID 29309887]; paracetamol [PMID 29067470, 33387578]; quercetin [PMID 21632981]; raloxifene hydrochloride [PMID 19059307]; ribonucleotide; sevoflurane [PMID 18349187]; silicon dioxide [PMID 25351596, 25895662]; sodium arsenite [PMID 12760830, 34032870]; tamoxifen [PMID 19059307]; tert-butyl hydroperoxide [PMID 15336504, 17003459]; tributylstannane [PMID 27678064]; urethane [PMID 28818685]; valproic acid [PMID 17183730, 23179753, 28001369, 29154799].